Reaction: CDP (MNXM1102191) + Undecaprenyl diphosphate galactose-rhamnose-mannose-abequose (MNXM145572) = Undecaprenyl diphosphate galactose-rhamnose-mannose (MNXM147332) + CDP-abequose (MNXM736337)
Not balanced or not checked.

The same reaction in each source database:
- BiGG: CDP C9H12N3O11P2 + H+ + Undecaprenyl diphosphate galactose-rhamnose-mannose-abequose = CDP-abequose + Undecaprenyl diphosphate galactose-rhamnose-mannose

Names: Abequosyl transferase

Source identifiers: BiGG UDCPAT
MetaNetX MNXR102108
